# 2-phospho-L-lactate guanylyltransferase
EC 2.7.7.68
Class: Transferases > Transferring phosphorus-containing groups > Nucleotidyltransferases
Systematic name: GTP:2-phospho-L-lactate guanylyltransferase
Also called: cofC (gene name) (ambiguous)

Reaction:
- (2S)-2-phospholactate + GTP = (2S)-lactyl-2-diphospho-5'-guanosine + diphosphate

Reactions in KEGG:
- (2S)-2-Phospholactate + GTP <=> (2S)-Lactyl-2-diphospho-5'-guanosine + Diphosphate (R09397)

Substrates:
- (2S)-2-phospholactate; GTP

Products:
- (2S)-lactyl-2-diphospho-5'-guanosine; diphosphate

Pathways:
- Methane metabolism (map00680)
- Metabolic pathways (map01100)
- Microbial metabolism in diverse environments (map01120)

Comment:
- This enzyme is involved in the biosynthesis of coenzyme F420, a redox-active cofactor, in all methanogenic archaea. cf. EC 2.7.7.105, phosphoenolpyruvate guanylyltransferase and EC 2.7.7.106, 3-phospho-(R)-glycerate guanylyltransferase.

Orthologs:
- 2-phospho-L-lactate/phosphoenolpyruvate guanylyltransferase (cofC, fbiD, K14941)

History:
- EC 2.7.7.68 created 2010, revised 2019, modified 2020

References:
- Grochowski LL et al. Identification and characterization of the 2-phospho-L-lactate guanylyltransferase involved in coenzyme F420 biosynthesis. Biochemistry 47:3033-7 (2008) PMID:18260642
- Braga D et al. Metabolic Pathway Rerouting in Paraburkholderia rhizoxinica Evolved Long-Overlooked Derivatives of Coenzyme F420. ACS Chem Biol 14:2088-2094 (2019) PMID:31469543
